Curated chemical-gene interactions, Comparative Toxicogenomics Database
Organism: Homo sapiens

The compound results in increased expression of mRNA:
- CYP1A1, CYP3A4 (PMID 20035846)

The compound results in decreased expression of mRNA:
- NR1I2 (PMID 20035846)

The compound results in increased activity of protein:
- NR1I2 (PMID 20035846)

Compound: EMD 392949 (MeSH C547424)
